Pathway: ADP-L-glycero-beta-D-manno-heptose biosynthesis
Organism: Escherichia coli (strain UTI89 / UPEC)

Class: Nucleotide-sugar biosynthesis

Sub-pathway: ADP-L-glycero-beta-D-manno-heptose from D-glycero-beta-D-manno-heptose 7-phosphate
Step 1 of 4: Bifunctional protein HldE, gene hldE (UTI89_C3488), UniProt Q1R6S9, EC 2.7.1.167, 2.7.7.70
  D-glycero-beta-D-manno-heptose 7-phosphate + ATP = D-glycero-beta-D-manno-heptose 1,7-bisphosphate + ADP + H(+) [RHEA:27473]
  D-glycero-beta-D-manno-heptose 1-phosphate + ATP + H(+) = ADP-D-glycero-beta-D-manno-heptose + diphosphate [RHEA:27465]
  Evidence for the pathway: by sequence model
Step 3 of 4: Bifunctional protein HldE, gene hldE (UTI89_C3488), UniProt Q1R6S9, EC 2.7.1.167, 2.7.7.70
  D-glycero-beta-D-manno-heptose 7-phosphate + ATP = D-glycero-beta-D-manno-heptose 1,7-bisphosphate + ADP + H(+) [RHEA:27473]
  D-glycero-beta-D-manno-heptose 1-phosphate + ATP + H(+) = ADP-D-glycero-beta-D-manno-heptose + diphosphate [RHEA:27465]
  Evidence for the pathway: by sequence model
Step 4 of 4: ADP-L-glycero-D-manno-heptose-6-epimerase, gene hldD (UTI89_C4164), UniProt Q1R4X2, EC 5.1.3.20
  ADP-D-glycero-beta-D-manno-heptose = ADP-L-glycero-beta-D-manno-heptose [RHEA:17577]
  Cofactors: NADP(+)
  Evidence for the pathway: by sequence model
